Text mining of the figure suggests these Homo sapiens genes: LPA, MAG, PC

Caption: Schematic representation of the influence of high NT on FA anabolism and catabolism biosynthetic pathways. High NT promoted the expression of the genes in the FA biosynthesis pathway (; Supplementary Table S17), in particular FAD2 and FAD3, but also the genes enhancing GA signal (). The enhanced GA signal resulted in the increased expression of SFAR genes (Supplementary Table S9) (right). The free FAs are subjected to β-oxidation, a process in which FAs are degraded into acetyl-CoA. Subsequently, acetyl-CoA is converted into 4-C compounds via the glyoxylate cycle, which occurs partially in the peroxisome (left). The numbers in parentheses indicate the up-regulated folds of the genes in relevant cycles. FAD, fatty acid desaturase; MLS, malate synthase; ICL, isocitrate lyase; MFP, multifunctional protein; KAT, 3-keto-acyl-CoA thiolase; ACT, anthocyanin 5-aromatic acyltransferase; ICL, isocitrate lyase; and cts, comatose.
Paper: Effect of high night temperature on storage lipids and transcriptome changes in developing seeds of oilseed rape. Longhua Zhou, et al. J Exp Bot. 2018 Mar 16;69(7):1721-1733. PMC5888911, F7
Pathway figure: Schematic representation of the influence of high NT on FA anabolism and catabolism biosynthetic pathways
